MNXR170628: reaction in the MetaNetX namespace

Reaction: N(4)-(alpha-D-Man-(1->2)-alpha-D-Man-(1->3)-[alpha-D-Man-(1->3)-[alpha-D-Man-(1->6)]-alpha-D-Man-(1->6)]-beta-D-Man-(1->4)-beta-D-GlcNAc-(1->4)-beta-D-GlcNAc)-L-asparaginyl-[protein] (N-glucan mannose isomer 6A1,2,3) (MNXM1090866) + H2O (WATER) = N(4)-(alpha-D-Man-(1->3)-[alpha-D-Man-(1->3)-[alpha-D-Man-(1->6)]-alpha-D-Man-(1->6)]-beta-D-Man-(1->4)-beta-D-GlcNAc-(1->4)-beta-D-GlcNAc)-L-asparaginyl-[protein] (N-glucan mannose isomer 5A1,2) (MNXM1090867) + beta-D-mannose (MNXM731842)
Not balanced or not checked.
Compounds:
- N(4)-(alpha-D-Man-(1->2)-alpha-D-Man-(1->3)-[alpha-D-Man-(1->3)-[alpha-D-Man-(1->6)]-alpha-D-Man-(1->6)]-beta-D-Man-(1->4)-beta-D-GlcNAc-(1->4)-beta-D-GlcNAc)-L-asparaginyl-[protein] (N-glucan mannose isomer 6A1,2,3) (MNXM1090866; rheaG:14366)
- H2O (WATER; mnx:WATER), H2O, charge 0, SMILES [H]O[H]
- N(4)-(alpha-D-Man-(1->3)-[alpha-D-Man-(1->3)-[alpha-D-Man-(1->6)]-alpha-D-Man-(1->6)]-beta-D-Man-(1->4)-beta-D-GlcNAc-(1->4)-beta-D-GlcNAc)-L-asparaginyl-[protein] (N-glucan mannose isomer 5A1,2) (MNXM1090867; rheaG:14367)
- beta-D-mannose (MNXM731842; chebi:28563), C6H12O6, charge 0, SMILES OC[C@H]1O[C@@H](O)[C@@H](O)[C@@H](O)[C@@H]1O

The same reaction in each source database:
- Rhea 56040: N(4)-(alpha-D-Man-(1->2)-alpha-D-Man-(1->3)-[alpha-D-Man-(1->3)-[alpha-D-Man-(1->6)]-alpha-D-Man-(1->6)]-beta-D-Man-(1->4)-beta-D-GlcNAc-(1->4)-beta-D-GlcNAc)-L-asparaginyl-[protein] (N-glucan mannose isomer 6A1,2,3) + H2O = N(4)-(alpha-D-Man-(1->3)-[alpha-D-Man-(1->3)-[alpha-D-Man-(1->6)]-alpha-D-Man-(1->6)]-beta-D-Man-(1->4)-beta-D-GlcNAc-(1->4)-beta-D-GlcNAc)-L-asparaginyl-[protein] (N-glucan mannose isomer 5A1,2) + beta-D-mannose
